AnsR regulon
Nakamurella multipartita DSM 44233, RegPrecise 3

Biological process: Aspartate utilization; Asparagine degradation
Regulator family: GntR/Others
Regulator locus tag: Namu_1298
Regulog: AnsR - Frankineae/Propionibacterineae/Pseudonocardiaceae
Regulator type: Transcription factor
Size: 4 genes in 2 operons
Method: comparative genomics reconstruction; positions are relative to the first gene's start codon

Regulated operons:
Operon aspA-ansA-ansP
  Site: ACCTGTCCGACAGCT at -127 (score 5.6)
  aspA (Namu_1299): Aspartate ammonia-lyase (EC 4.3.1.1)
  ansA (Namu_1300): L-asparaginase (EC 3.5.1.1)
  ansP (Namu_1301): L-asparagine permease
Operon ansR
  Site: AGCTGTCGGACAGGT at -108 (score 5.6)
  ansR (Namu_1298): L-asparagine operon repressor, GntR family
